octadecanoyl-9-ene-CoA (cpd16824) in ModelSEED biochemistry

Formed in:
- ATP + CoA + H+ + Oleate <=> PPi + AMP + octadecanoyl-9-ene-CoA (rxn12925)
- O2 + 2 H+ + octadecanoyl-CoA <=> 2 H2O + octadecanoyl-9-ene-CoA (rxn13043)
Consumed in:
- 0.18873 Palmitoyl-CoA + 0.02997 Lauroyl-CoA + 0.053571 Myristoyl-CoA + 0.031552 Decanoyl-CoA + 0.47654 hexadecanoyl-9-ene-CoA + 0.12368 octadecanoyl-9-ene-CoA + 0.077912 octadecanoyl-CoA + 0.018042 tetradecanoyl-9-ene-CoA <=> CoA + acyl-acid (rxn13048)
- 0.15423 Palmitoyl-CoA + 0.008277 Lauroyl-CoA + 0.019114 Myristoyl-CoA + 0.00829 Decanoyl-CoA + 0.60495 hexadecanoyl-9-ene-CoA + 0.1619 octadecanoyl-9-ene-CoA + 0.037531 octadecanoyl-CoA + 0.005707 tetradecanoyl-9-ene-CoA <=> Acyl-CoA (rxn13049)
- O2 + octadecanoyl-9-ene-CoA <=> H2O2 + trans-2-C181-CoA (rxn13058)